crk (ZFIN:ZDB-GENE-040801-148)
Organism: Danio rerio
Type: Gene Ontology causal activity model

Annotated activities:
- crk acts causally upstream of or within myoblast fusion [PMID 17670792]
Other statements:
- crk has no recorded location [GO_REF:0000015]